MNXR199418: reaction in the MetaNetX namespace

Reaction: CO2 + 2-demethylmenaquinol-8 = 6-carboxy-2-demethylmenaquinol-8 + H(+)
Mass and charge balanced.
Compounds:
- CO2 (MNXM13; chebi:16526), CO2, charge 0, SMILES O=C=O
- 2-demethylmenaquinol-8 (MNXM558; chebi:61873), C50H72O2, charge 0, SMILES CC(C)=CCC/C(C)=C/CC/C(C)=C/CC/C(C)=C/CC/C(C)=C/CC/C(C)=C/CC/C(C)=C/CC/C(C)=C/CC1=CC(O)=C2C=CC=CC2=C1O
- 6-carboxy-2-demethylmenaquinol-8 (MNXM1559546; metacycM:CPD-24832), C51H71O4, charge -1, SMILES CC(C)=CCC/C(C)=C/CC/C(C)=C/CC/C(C)=C/CC/C(C)=C/CC/C(C)=C/CC/C(C)=C/CC/C(C)=C/CC1=C(O)C2=CC(C(=O)[O-])=CC=C2C(O)=C1
- H(+) (MNXM1; mnx:PROTON), H, charge 1, SMILES [H+]
EC numbers: 4.1.1.M24

The same reaction in each source database:
- MetaCyc RXN-22598: 6-carboxy-2-demethylmenaquinol-8 + H+ => demethylmenaquinol-8 + CO2
